KIR2DL3 (Homo sapiens): relations recorded in Comparative Toxicogenomics Database

KIR2DL3 is affected by 17beta-estradiol [PMID 21632981]; 5-azacytidine [PMID 18945643, 19394699]; Arsenic [PMID 18414638]; S-(1,2-dichlorovinyl)-L-cysteine [PMID 35811015]; benzo[a]pyrene [PMID 27901495]; cadmium atom [PMID 24376830]; quercitrin [PMID 25193878]; theophylline [PMID 18951874]; valproic acid [PMID 29154799].